An enzyme

Reaction:
* L-tryptophan + nitric oxide + O2 + reduced ferredoxin + H+ = 4-nitro-L-tryptophan + H2O + oxidized ferredoxin

Reactions in KEGG:
* L-Tryptophan + Nitric oxide + Oxygen + Reduced ferredoxin + H+ <=> 4-Nitro-L-tryptophan + H2O + Oxidized ferredoxin (R13417)

Substrates:
* L-tryptophan; nitric oxide; O2; reduced ferredoxin; H+

Products:
* 4-nitro-L-tryptophan; H2O; oxidized ferredoxin

Name of this enzyme: L-tryptophan 4-nitrase
EC 1.14.15.41
Class: Oxidoreductases > Acting on paired donors, with incorporation or reduction of molecular oxygen > With reduced iron-sulfur protein as one donor, and incorporation of one atom of oxygen into the other donor
Systematic name: L-tryptophan,nitric oxide, reduced ferredoxin:oxygen oxidoreductase (4-nitro-L-tryptophan-forming)
Also called: txtE (gene name); 4-nitro-L-tryptophane synthase

Comment:
* A cytochrome P-450 (heme-thiolate) enzyme characterized from the bacterium Streptomyces turgidiscabies. The enzyme participates in biosynthesis of thaxtomins, cyclic dipeptides formed from the condensation of 4-nitro-L-tryptophan and L-phenylalanine that have phytotoxic properties. The enzyme requires ferredoxin as its electron donor and catalyses a reaction in which nitric oxide is oxidized to a nitro group and inserted into L-tryptophan at the 4 position (not necessarily in this order).

Orthologs:
* L-tryptophan 4-nitrase (txtE, K28016)

History:
* EC 1.14.15.41 created 2024

References:
* Barry SM et al. Cytochrome P450-catalyzed L-tryptophan nitration in thaxtomin phytotoxin biosynthesis. Nat Chem Biol 8:814-6 (2012) PMID:22941045
